mhpD, 2-keto-4-pentenoate hydratase (Escherichia coli K-12)

Lipid-related gene in the LIPID MAPS Proteome Database (LMP007670). Gene ID 944768. UniProt P77608.

Synonyms: ECK0347; JW0341; mhpS
Summary: None